A KEGG ortholog group

Functional classification
KEGG Orthology (KO) > Not Included in Pathway or Brite > Unclassified: genetic information processing > Translation

The ortholog described above: N-terminal acetyltransferase 2
KEGG ortholog K20815
Symbol: NAT2

Genes in model organisms
Saccharomyces cerevisiae (budding yeast): NAT2
Schizosaccharomyces pombe (fission yeast): nat2

References
Kulkarni MS and Sherman F. NAT2, an essential gene encoding methionine N alpha-acetyltransferase in the yeast Saccharomyces cerevisiae. J Biol Chem 269:13141-7 (1994) PMID:8175741
